Organism: Glycine max (Soybean) (Glycine hispida)

Sub-pathway: 5,6,7,8-tetrahydrofolate from 7,8-dihydrofolate
Step 1 of 1: Bifunctional dihydrofolate reductase-thymidylate synthase, UniProt P51820, EC 1.5.1.3, 2.1.1.45
  (6S)-5,6,7,8-tetrahydrofolate + NADP(+) = 7,8-dihydrofolate + NADPH + H(+) [RHEA:15009]
  dUMP + (6R)-5,10-methylene-5,6,7,8-tetrahydrofolate = 7,8-dihydrofolate + dTMP [RHEA:12104]
  Function: Bifunctional enzyme. Involved in de novo dTMP biosynthesis. Key enzyme in folate metabolism. Can play two different roles depending on the source of dihydrofolate: de novo synthesis of tetrahydrofolate or recycling of the dihydrofolate released as one of the end products of the TS catalyzed reaction. Catalyzes an essential reaction for de novo glycine and purine synthesis, DNA precursor synthesis, and for the conversion of dUMP to dTMP (By similarity).

Pathway: tetrahydrofolate biosynthesis (cofactor biosynthesis) in Glycine max (Soybean) (Glycine hispida).
